Organism: Bos taurus
Source: miRTarBase
Content: experimentally tested microRNA to target interactions; genes are those of the organism named

Repressed targets with strong evidence (2):
- DNMT3A (DNA methyltransferase 3 alpha): Luciferase reporter assay; PMID 25656908
- DNMT3B (DNA methyltransferase 3 beta): Luciferase reporter assay; PMID 25656908

microRNA: bta-miR-29b
